Starch biosynthesis in Oryza sativa subsp. indica (Rice)

Class: Glycan biosynthesis

Member: Fructokinase-1, gene FRK1, UniProt A2WXV8, EC 2.7.1.4
  D-fructose + ATP = D-fructose 6-phosphate + ADP + H(+) [RHEA:16125]
  Regulation: Not inhibited at high fructose concentration.
Member: Fructokinase-2, gene FRK2, UniProt A2YQL4, EC 2.7.1.4
  D-fructose + ATP = D-fructose 6-phosphate + ADP + H(+) [RHEA:16125]
  Regulation: Strongly inhibited at high fructose concentration.
  Function: May play an important role in maintaining the flux of carbon towards starch formation in endosperm. May also be involved in a sugar-sensing pathway.
Member: Soluble starch synthase 1, chloroplastic/amyloplastic, gene OsI_021017, UniProt A2Y9M4, EC 2.4.1.21
  [(1->4)-alpha-D-glucosyl](n) + ADP-alpha-D-glucose = [(1->4)-alpha-D-glucosyl](n+1) + ADP + H(+) [RHEA:18189]
  Location: Plastid, chloroplast. Plastid, amyloplast
Member: Soluble starch synthase 2-3, chloroplastic/amyloplastic, gene SSII-3, UniProt P0C586, EC 2.4.1.21
  [(1->4)-alpha-D-glucosyl](n) + ADP-alpha-D-glucose = [(1->4)-alpha-D-glucosyl](n+1) + ADP + H(+) [RHEA:18189]
  Location: Plastid, amyloplast. Plastid, chloroplast
  Function: Plays an important role during endosperm starch synthesis. Determines the type of amylopectin structure of starch grain. Synthesizes long B1 amylopectin chains by elongating short A and B1 chains, independently of the other soluble starch synthases. Barely active in japonica subspecies.
Member: Granule-bound starch synthase 1, chloroplastic/amyloplastic, gene WAXY, UniProt A2Y8X2, EC 2.4.1.242
  an NDP-alpha-D-glucose + [(1->4)-alpha-D-glucosyl](n) = [(1->4)-alpha-D-glucosyl](n+1) + a ribonucleoside 5'-diphosphate + H(+) [RHEA:15873]
  Location: Plastid, chloroplast. Plastid, amyloplast
